Curated chemical-gene interactions, Comparative Toxicogenomics Database
Organism: Lumbricus terrestris

The compound results in increased expression of protein:
- HSPA8 (PMID 11599577)

Compound: Cadmium (MeSH D002104)
